Organism: Homo sapiens

Complexes listed under this subunit:
1. HT_DM_Cluster349: DIS3L2, [this subunit], MTPAP [Compleat; PMID 22036573]
2. [this subunit] x2 [PDB; PDB:5wu4, PDB:5wu1, PDB:5wu5, PDB:5wu2, PDB:5wu3, PDB:5wu6]

Subunit: TUT1